Identification of a dTDP-rhamnose biosynthetic pathway that oscillates with the molting cycle in Caenorhabditis elegans
Identification of a dTDP-rhamnose biosynthetic pathway that oscillates with the molting cycle in Caenorhabditis elegans. Likui Feng, et al. Biochem J. 2016 Jun 1;473(11):1507-1521. PMC4888466, F8

. Proposed biosynthetic pathway for dTDP-L-rhamnose in C. elegans.

Candidate Caenorhabditis elegans genes, from OCR of the figure and alias matching: rml-1, rml-4, rml-5, rml-3
